iCstr1115FB23 (BioModels MODEL2304270002): Metabolic pathways (part 2 of 3)
Organism: Corynebacterium striatum
465 reactions and 396 genes.

158. Putrescine acetyltransferase, EC 2.3.1.57
   Acetyl-CoA + Putrescine => N Acetylputrescine + CoA + H+  (default)

159. N acetylputrescine oxygen oxireductase  deaminating, EC 1.4.3.4
   N Acetylputrescine + H2O + O2 => Hydrogen peroxide + N4 Acetylaminobutanal + Ammonium  (default)
   Genes: I6I72_RS03555 [I6I72_03555]

160. N4 AcetylaminobutanalNAD oxidoreductase, EC 1.2.1.3
   H2O + N4 Acetylaminobutanal + NAD+ => 4 Acetamidobutanoate + 2 H+ + NADH  (default)
   Genes: I6I72_RS07485 [I6I72_07485] or exaC [I6I72_08920]

161. 4 acetamidobutyrate deacetylase, EC 3.5.1.63
   4 Acetamidobutanoate + H2O => 4-Aminobutanoate + Acetate  (default)

162. Serine O-acetyltransferase, EC 2.3.1.30
   Acetyl-CoA + L-Serine <=> O-Acetyl-L-serine + CoA  (default)
   Genes: epsC [I6I72_09715]

163. Cysteine synthase, EC 2.5.1.47, 2.5.1.65
   O-Acetyl-L-serine + Hydrogen sulfide => Acetate + L-Cysteine  (default)
   Genes: cysK [I6I72_09720]

164. O-succinylhomoserine lyase (L-cysteine), EC 2.5.1.48
   L-Cysteine + O-Succinyl-L-homoserine => L-Cystathionine + H+ + Succinate  (default)
   Genes: I6I72_RS10250 [I6I72_10250]

165. Cystathionine b-lyase, EC 4.4.1.8
   L-Cystathionine + H2O => L-Homocysteine + Ammonium + Pyruvate  (default)
   Genes: I6I72_RS10825 [I6I72_10825]

166. Pyruvate formate lyase, EC 2.3.1.54
   CoA + Pyruvate => Acetyl-CoA + Formate  (default)
   Genes: I6I72_RS09940 [I6I72_09940] or pflA [I6I72_09950] or (I6I72_RS09940 [I6I72_09940] and pflA [I6I72_09950])

167. Formate dehydrogenase, EC 1.2.1.2
   Formate + NAD+ => CO2 + NADH  (default)
   Genes: fdhD [I6I72_04740] or (I6I72_RS01990 [I6I72_01990] and fdnG [I6I72_01995])

168. Succinyl-CoA synthetase (ADP-forming), EC 6.2.1.5
   ATP + CoA + Succinate <=> ADP + Phosphate + Succinyl-CoA  (default)
   Genes: I6I72_RS09645 [I6I72_09645] or (sucD [I6I72_07180] and sucC [I6I72_07185])

169. Homoserine O-succinyltransferase, EC 2.3.1.46
   L-Homoserine + Succinyl-CoA => CoA + O-Succinyl-L-homoserine  (default)

170. O succinylhomoserine lyase  elimination   reversible, EC 2.5.1.48, 4.2.99.9
   H2O + O-Succinyl-L-homoserine => 2-Oxobutanoate + H+ + Ammonium + Succinate  (default)
   Genes: I6I72_RS10250 [I6I72_10250]

171. 2-Oxobutanoate formate lyase, EC 2.3.1.54
   2-Oxobutanoate + CoA => Formate + Propanoyl-CoA  (default)
   Genes: I6I72_RS09940 [I6I72_09940] or (I6I72_RS09940 [I6I72_09940] and pflA [I6I72_09950])

172. Propanoyl-CoA:NADP+ 2-oxidoreductase, EC 1.3.1.-, 1.3.1.84
   NADP+ + Propanoyl-CoA <=> H+ + NADPH + Propenoyl-CoA  (default)
   Genes: I6I72_RS08055 [I6I72_08055]

173. Propionyl-CoA carboxylase, EC 6.4.1.3
   ATP + Bicarbonate + Propanoyl-CoA => ADP + H+ + (S)-Methylmalonyl-CoA + Phosphate  (default)
   Genes: I6I72_RS03985 [I6I72_03985] and I6I72_RS04030 [I6I72_04030]

174. Methylmalonyl-CoA decarboxylase, EC 4.1.1.41, 4.1.1.9
   H+ + (S)-Methylmalonyl-CoA => CO2 + Propanoyl-CoA  (default)
   Genes: I6I72_RS08580 [I6I72_08580]

175. Phosphate acetyltransferase, EC 2.3.1.222, 2.3.1.8
   Phosphate + Propanoyl-CoA => CoA + Propanoyl phosphate  (default)
   Genes: pta [I6I72_09050]

176. Succinyl-coA reductase (NADPH), EC 1.2.1.76
   H+ + NADPH + Succinyl-CoA <=> CoA + NADP+ + Succinic semialdehyde  (default)
   Genes: I6I72_RS07470 [I6I72_07470]

177. Succinate-semialdehyde dehydrogenase (NAD), EC 1.2.1.16, 1.2.1.24
   H2O + NAD+ + Succinic semialdehyde => 2 H+ + NADH + Succinate  (default)
   Genes: I6I72_RS07470 [I6I72_07470] or I6I72_RS02055 [I6I72_02055] or I6I72_RS03570 [I6I72_03570] or I6I72_RS03580 [I6I72_03580]

178. Succinate-semialdehyde dehydrogenase (NADP), EC 1.2.1.16, 1.2.1.79
   H2O + NADP+ + Succinic semialdehyde => 2 H+ + NADPH + Succinate  (default)
   Genes: I6I72_RS07470 [I6I72_07470] or I6I72_RS02055 [I6I72_02055] or I6I72_RS03570 [I6I72_03570] or I6I72_RS03580 [I6I72_03580] or I6I72_RS06445 [I6I72_06445]

179. Tetrahydrodipicolinate succinylase, EC 2.3.1.117
   H2O + Succinyl-CoA + 2,3,4,5-Tetrahydrodipicolinate => CoA + N-Succinyl-2-L-amino-6-oxoheptanedioate  (default)
   Genes: dapD [I6I72_01875]

180. Succinyldiaminopimelate transaminase, EC 2.6.1.17
   2-Oxoglutarate + N-Succinyl-LL-2,6-diaminoheptanedioate <=> L-Glutamate + N-Succinyl-2-L-amino-6-oxoheptanedioate  (default)
   Genes: I6I72_RS13450 [I6I72_13450] or dapC [I6I72_01900] or I6I72_RS03080 [I6I72_03080]

181. Phosphoserine transaminase, EC 2.6.1.52
   3-Phosphohydroxypyruvate + L-Glutamate => 2-Oxoglutarate + O-Phospho-L-serine  (default)
   Genes: serC [I6I72_03010]

182. 2-succinyl-5-enolpyruvyl-6-hydroxy-3-cyclohexene-1-carboxylate synthase, EC 2.2.1.9
   2-Oxoglutarate + H+ + Isochorismate => 2-succinyl-5-enolpyruvyl-6-hydroxy-3-cyclohexene-1-carboxylate + CO2  (default)
   Genes: menD [I6I72_05105]

183. 2-succinyl-6-hydroxy-2,4-cyclohexadiene 1-carboxylate synthase, EC 4.2.99.20
   2-succinyl-5-enolpyruvyl-6-hydroxy-3-cyclohexene-1-carboxylate => 2-Succinyl-6-hydroxy-2,4-cyclohexadiene-1-carboxylate + Pyruvate  (default)
   Genes: menD [I6I72_05105]

184. O-succinylbenzoate-CoA synthase, EC 4.2.1.113
   2-Succinyl-6-hydroxy-2,4-cyclohexadiene-1-carboxylate => H2O + O-Succinylbenzoate  (default)

185. O-succinylbenzoate-CoA ligase, EC 6.2.1.26
   ATP + CoA + O-Succinylbenzoate => AMP + Diphosphate + O-Succinylbenzoyl-CoA  (default)
   Genes: I6I72_RS05120 [I6I72_05120] and menE [I6I72_05165]

186. Valine transaminase, EC 2.6.1.42, 2.6.1.6
   2-Oxoglutarate + L-Valine <=> 3-Methyl-2-oxobutanoate + L-Glutamate  (default)
   Genes: I6I72_RS11490 [I6I72_11490]

187. 2-keto-4-methylthiobutyrate transamination, EC 2.6.1.5, 2.6.1.57
   2-keto-4-methylthiobutyrate + L-Glutamate => 2-Oxoglutarate + L-Methionine  (default)

188. Phosphoserine phosphatase (L-serine), EC 3.1.3.3
   H2O + O-Phospho-L-serine => Phosphate + L-Serine  (default)
   Genes: I6I72_RS00585 [I6I72_00585] or (I6I72_RS07045 [I6I72_07045] and I6I72_RS05305 [I6I72_05305] and serB [I6I72_09855])

189. L-serine deaminase, EC 4.3.1.15, 4.3.1.17, 4.3.1.19
   L-Serine => Ammonium + Pyruvate  (default)
   Genes: I6I72_RS12660 [I6I72_12660] or I6I72_RS13135 [I6I72_13135]

190. Tryptophan synthase (indole), EC 4.2.1.122, 4.2.1.20
   Indole + L-Serine => H2O + L-Tryptophan  (default)
   Genes: trpB [I6I72_07400] or (trpA [I6I72_07395] and trpB [I6I72_07400])

191. L-Tryptophan decarboxy-lyase, EC 4.1.1.28
   H+ + L-Tryptophan => CO2 + Tryptamine cytosol  (default)

192. Tryptamine:oxygen oxidoreductase(deaminating)(flavin-containing), EC 1.4.3.21, 1.4.3.22, 1.4.3.4, 1.4.3.5, 1.4.3.6, 1.5.3.17
   H2O + O2 + Tryptamine cytosol => Hydrogen peroxide + Indole 3 acetaldehyde + Ammonium  (default)
   Genes: I6I72_RS03555 [I6I72_03555]

193. Aldehyde dehydrogenase (indole-3-acetaldehyde, NAD), EC 1.2.1.3
   H2O + Indole 3 acetaldehyde + NAD+ => 2 H+ + Indole 3 acetate + NADH  (default)
   Genes: I6I72_RS07485 [I6I72_07485] or exaC [I6I72_08920]

194. Indole 3 pyruvate decarboxylase, EC 4.1.1.43, 4.1.1.74
   H+ + Indolepyruvate <=> CO2 + Indole 3 acetaldehyde  (default)
   Genes: I6I72_RS10730 [I6I72_10730] or I6I72_RS06460 [I6I72_06460]

195. Enolase, EC 4.2.1.11
   D-Glycerate 2-phosphate <=> H2O + Phosphoenolpyruvate  (default)
   Genes: eno [I6I72_02255]

196. Phosphoenolpyruvate carboxylase, EC 4.1.1.31
   CO2 + H2O + Phosphoenolpyruvate => H+ + Oxaloacetate + Phosphate  (default)
   Genes: ppc [I6I72_04245]

197. Pyruvate kinase, EC 2.7.1.40
   ADP + H+ + Phosphoenolpyruvate => ATP + Pyruvate  (default)
   Genes: pyk [I6I72_11925]

198. UDP-N-acetylglucosamine 1-carboxyvinyltransferase, EC 2.5.1.7
   Phosphoenolpyruvate + UDP-N-acetyl-D-glucosamine => Phosphate + UDP-N-acetyl-3-O-(1-carboxyvinyl)-D-glucosamine  (default)
   Genes: murA [I6I72_09730]

199. UDP-N-acetylenolpyruvoylglucosamine reductase, EC 1.3.1.98
   H+ + NADPH + UDP-N-acetyl-3-O-(1-carboxyvinyl)-D-glucosamine => NADP+ + UDP-N-acetylmuramate  (default)
   Genes: I6I72_RS01730 [I6I72_01730] or I6I72_RS05540 [I6I72_05540]

200. Adenylsuccinate lyase, EC 4.3.2.2
   N6-(1,2-Dicarboxyethyl)-AMP <=> AMP + Fumarate  (default)
   Genes: purB [I6I72_09505]

201. Adenylosuccinate lyase, EC 4.3.2.2
   (S)-2-[5-Amino-1-(5-phospho-D-ribosyl)imidazole-4-carboxamido]succinate <=> 5-Amino-1-(5-Phospho-D-ribosyl)imidazole-4-carboxamide + Fumarate  (default)
   Genes: purB [I6I72_09505]

202. Fumarase, EC 4.2.1.2
   Fumarate + H2O <=> L-Malate  (default)
   Genes: I6I72_RS02115 [I6I72_02115]

203. Ornithine Decarboxylase, EC 4.1.1.17
   H+ + Ornithine => CO2 + Putrescine  (default)
   Genes: I6I72_RS04995 [I6I72_04995]

204. Histidinol-phosphatase, EC 3.1.3.15
   H2O + L-Histidinol phosphate => L-Histidinol + Phosphate  (default)
   Genes: hisB [I6I72_11870] or I6I72_RS03195 [I6I72_03195]

205. Pyrroline-5-carboxylate reductase, EC 1.5.1.2
   1-Pyrroline-5-carboxylate + 2 H+ + NADPH => NADP+ + L-Proline  (default)
   Genes: proC [I6I72_05320]

206. Proline dehydrogenase, EC 1.5.-.-, 1.5.99.8
   FAD + L-Proline => 1-Pyrroline-5-carboxylate + FADH2 + 3 H+  (default)
   Genes: I6I72_RS08875 [I6I72_08875]

207. Pyrroline-5-carboxylate reductase(nadh), EC 1.5.1.2, 1.5.99.8
   1-Pyrroline-5-carboxylate + 2 H+ + NADH => NAD+ + L-Proline  (default)
   Genes: proC [I6I72_05320]

208. PUTA3, EC 1.2.1.88, 1.5.1.12
   L-Glutamate 5-semialdehyde + H2O + NAD+ => L-Glutamate + 2 H+ + NADH  (default)
   Genes: I6I72_RS08875 [I6I72_08875]

209. Prephenate dehydratase, EC 4.2.1.51, 4.2.1.91
   H+ + Prephenate => CO2 + H2O + Phenylpyruvate  (default)
   Genes: pheA [I6I72_08405]

210. Isochorismate synthase, EC 5.4.4.2
   Chorismate <=> Isochorismate  (default)
   Genes: I6I72_RS01040 [I6I72_01040]

211. Transketolase, EC 2.2.1.1
   D-Erythrose 4-phosphate + D-Xylulose 5-phosphate <=> D-Fructose 6-phosphate + Glyceraldehyde 3-phosphate  (default)
   Genes: tkt [I6I72_00685]

212. Mannitol-1-phosphate 5-dehydrogenase, EC 1.1.1.17
   D-Mannitol 1-phosphate + NAD+ <=> D-Fructose 6-phosphate + H+ + NADH  (default)

213. Mannose-6-phosphate isomerase, EC 5.3.1.8
   D-Mannose 6-phosphate <=> D-Fructose 6-phosphate  (default)
   Genes: manA [I6I72_03450]

214. Tryptophan synthase (indoleglycerol phosphate), EC 4.1.2.8, 4.2.1.20
   C'-(3-Indolyl)-glycerol 3-phosphate => Glyceraldehyde 3-phosphate + Indole  (default)
   Genes: trpB [I6I72_07400] or (trpA [I6I72_07395] and trpB [I6I72_07400])

215. Asparagine synthase (glutamine-hydrolysing), EC 6.3.5.4
   L-Aspartate + ATP + L-Glutamine + H2O => AMP + L-Asparagine + L-Glutamate + H+ + Diphosphate  (default)
   Genes: asnB [I6I72_11510]

216. L-asparaginase, EC 3.5.1.1, 3.5.1.38, 3.5.5.4
   L-Asparagine + H2O => L-Aspartate + Ammonium  (default)
   Genes: I6I72_RS11735 [I6I72_11735]

217. Adenylosuccinate synthase, EC 6.3.4.4
   L-Aspartate + GTP + IMP => N6-(1,2-Dicarboxyethyl)-AMP + GDP + 2 H+ + Phosphate  (default)
   Genes: I6I72_RS09020 [I6I72_09020]

218. Aspartate carbamoyltransferase, EC 2.1.3.2
   L-Aspartate + Carbamoyl phosphate => N-Carbamoyl-L-aspartate + H+ + Phosphate  (default)
   Genes: I6I72_RS00845 [I6I72_00845]

219. Dihydroorotase, EC 3.5.2.3
   (S)-Dihydroorotate + H2O <=> N-Carbamoyl-L-aspartate + H+  (default)
   Genes: I6I72_RS00840 [I6I72_00840]

220. Aspartate kinase, EC 2.7.2.4
   L-Aspartate + ATP <=> 4-Phospho-L-aspartate + ADP  (default)
   Genes: I6I72_RS06190 [I6I72_06190]

221. Aspartate-semialdehyde dehydrogenase, EC 1.2.1.11
   L-Aspartate 4-semialdehyde + NADP+ + Phosphate <=> 4-Phospho-L-aspartate + H+ + NADPH  (default)
   Genes: I6I72_RS06185 [I6I72_06185]

222. L-aspartate oxidase, EC 1.4.3.16
   L-Aspartate + O2 => Hydrogen peroxide + Iminoaspartate  (default)
   Genes: I6I72_RS02880 [I6I72_02880]

223. L-aspartase, EC 4.3.1.1
   L-Aspartate => Fumarate + Ammonium  (default)
   Genes: aspA [I6I72_00470]

224. Phosphoribosylaminoimidazolesuccinocarboxamide synthase, EC 6.3.2.6
   5-amino-1-(5-phospho-D-ribosyl)imidazole-4-carboxylate + L-Aspartate + ATP => (S)-2-[5-Amino-1-(5-phospho-D-ribosyl)imidazole-4-carboxamido]succinate + ADP + 2 H+ + Phosphate  (default)
   Genes: I6I72_RS09510 [I6I72_09510]

225. Carbamoyl-phosphate synthase (glutamine-hydrolysing), EC 6.3.5.5
   2 ATP + L-Glutamine + H2O + Bicarbonate => 2 ADP + Carbamoyl phosphate + L-Glutamate + 2 H+ + Phosphate  (default)
   Genes: carB [I6I72_00830] and carA [I6I72_00835]

226. Carbamate kinase, EC 2.7.2.2
   ATP + CO2 + Ammonium <=> ADP + Carbamoyl phosphate + 2 H+  (default)
   Genes: arcC [I6I72_13425]

227. CTP synthase (glutamine), EC 6.3.4.2
   ATP + L-Glutamine + H2O + UTP => ADP + CTP + L-Glutamate + 2 H+ + Phosphate  (default)
   Genes: I6I72_RS11325 [I6I72_11325]

228. Nucleoside-diphosphate kinase (ATP:CDP), EC 2.7.4.6
   ATP + CDP <=> ADP + CTP  (default)
   Genes: ndk [I6I72_10595]

229. Nucleoside-triphosphatase (CTP), EC 3.6.1.15, 3.6.1.5
   CTP + H2O => CDP + H+ + Phosphate  (default)
   Genes: rph [I6I72_09910] or rsgA [I6I72_03380]

230. Cytidylate kinase (CMP), EC 2.7.4.14, 2.7.4.25
   ATP + CMP <=> ADP + CDP  (default)
   Genes: panC [I6I72_10550] or cmk [I6I72_00020]

231. Ribonucleoside-diphosphate reductase (CDP), EC 1.17.4.1
   CDP + Reduced thioredoxin => DCDP + H2O + Oxidized thioredoxin  (default)
   Genes: trxA [I6I72_07300] or trxA [I6I72_08225] or nrdI [I6I72_09830] or nrdI [I6I72_10500] or (nrdE [I6I72_09835] and nrdF [I6I72_09845]) or (nrdE [I6I72_09835] and nrdF [I6I72_10490])

232. Cytidylate kinase (dCMP), EC 2.7.4.13, 2.7.4.14, 2.7.4.25
   ATP + DCMP <=> ADP + DCDP  (default)
   Genes: cmk [I6I72_00020]

233. Nucleoside-diphosphate kinase (ATP:dCDP), EC 2.7.4.6
   ATP + DCDP <=> ADP + DCTP  (default)
   Genes: ndk [I6I72_10595]

234. DCTP deaminase, EC 3.5.4.13
   DCTP + H2O + H+ => DUTP + Ammonium  (default)
   Genes: dcd [I6I72_08735]

235. DUTP diphosphatase, EC 3.6.1.-, 3.6.1.23, 3.6.1.9
   DUTP + H2O => DUMP + H+ + Diphosphate  (default)
   Genes: dut [I6I72_12900] or I6I72_RS02270 [I6I72_02270]

236. 5'-nucleotidase (dUMP), EC 3.1.3.5, 3.1.3.89
   DUMP + H2O => Deoxyuridine + Phosphate  (default)
   Genes: I6I72_RS07115 [I6I72_07115]

237. Nucleoside-diphosphate kinase (ATP:dUDP), EC 2.7.4.6
   ATP + DUDP <=> ADP + DUTP  (default)
   Genes: ndk [I6I72_10595]

238. Nucleoside triphosphate pyrophosphorylase (dctp), EC 3.6.1.12, 3.6.1.65, 3.6.1.9
   DCTP + H2O => DCMP + H+ + Diphosphate  (default)
   Genes: I6I72_RS00935 [I6I72_00935] or I6I72_RS02270 [I6I72_02270]

239. Nucleoside triphosphate pyrophosphorylase (ctp), EC 3.6.1.65, 3.6.1.8, 3.6.1.9
   CTP + H2O => CMP + H+ + Diphosphate  (default)
   Genes: I6I72_RS00935 [I6I72_00935] or I6I72_RS02270 [I6I72_02270]

240. Ribonucleoside triphosphate reductase  CTP, EC 1.17.4.2
   CTP + Reduced thioredoxin => DCTP + H2O + Oxidized thioredoxin  (default)
   Genes: nrdI [I6I72_09830] or I6I72_RS04915 [I6I72_04915]

241. Glutaminase, EC 1.4.1.13, 1.4.7.1, 3.5.1.2, 3.5.1.38, 4.3.3.6, 6.3.4.2, 6.3.5.2, 6.3.5.4, 6.3.5.5
   L-Glutamine + H2O => L-Glutamate + Ammonium  (default)
   Genes: I6I72_RS10050 [I6I72_10050]

242. Glutamine phosphoribosyldiphosphate amidotransferase, EC 2.4.2.14
   L-Glutamine + H2O + 5-Phospho-alpha-D-ribose 1-diphosphate => L-Glutamate + Diphosphate + 5-Phospho-beta-D-ribosylamine  (default)
   Genes: purF [I6I72_09570]

243. GMP synthase, EC 6.3.5.2
   ATP + L-Glutamine + H2O + Xanthosine 5'-phosphate => AMP + L-Glutamate + GMP + 2 H+ + Diphosphate  (default)
   Genes: guaA [I6I72_04465]

244. Guanylate kinase (GMP:ATP), EC 2.7.4.8
   ATP + GMP <=> ADP + GDP  (default)
   Genes: gmk [I6I72_00815]

245. 5'-nucleotidase (GMP), EC 3.1.3.5
   GMP + H2O => Guanosine + Phosphate  (default)
   Genes: I6I72_RS11180 [I6I72_11180]

246. Ribosylpyrimidine nucleosidase, EC 3.2.2.1, 3.2.2.8
   Guanosine + H2O => Guanine + D-Ribose  (default)
   Genes: uriH [I6I72_12820]

247. Guanine phosphoribosyltransferase, EC 2.4.2.22, 2.4.2.7, 2.4.2.8
   Guanine + 5-Phospho-alpha-D-ribose 1-diphosphate => GMP + Diphosphate  (default)
   Genes: hpt [I6I72_09240] or I6I72_RS06735 [I6I72_06735]

248. Imidazole-glycerol-3-phosphate synthase, EC 2.4.2.-, 4.1.3.-
   L-Glutamine + 5-[(5-phospho-1-deoxyribulos-1-ylamino)methylideneamino]-1-(5-phosphoribosyl)imidazole-4-carboxamide => 5-Amino-1-(5-Phospho-D-ribosyl)imidazole-4-carboxamide + D-erythro-1-(Imidazol-4-yl)glycerol 3-phosphate + L-Glutamate + H+  (default)
   Genes: hisH [I6I72_11885] and hisF [I6I72_11900]

249. Imidazoleglycerol-phosphate dehydratase, EC 4.2.1.19
   D-erythro-1-(Imidazol-4-yl)glycerol 3-phosphate => H2O + 3-(Imidazol-4-yl)-2-oxopropyl phosphate  (default)
   Genes: hisB [I6I72_11870]

250. Glutarate-semialdehyde:NAD+ oxidoreductase, EC 1.2.1.20
   H2O + NAD+ + 5-Oxopentanoate <=> Glutarate + 2 H+ + NADH  (default)
   Genes: I6I72_RS07470 [I6I72_07470] or I6I72_RS03570 [I6I72_03570]

251. Glutaryl-CoA synthetase, EC 6.2.1.6
   ATP + CoA + Glutarate => ADP + Glutaryl-CoA mitochondria + Phosphate  (default)

252. Aminobutyraldehyde dehydrogenase, EC 1.2.1.-, 1.2.1.19, 1.2.1.3
   4-Aminobutanal + H2O + NAD+ => 4-Aminobutanoate + 2 H+ + NADH  (default)
   Genes: I6I72_RS07485 [I6I72_07485] or exaC [I6I72_08920]

253. Acyl-CoA dehydrogenase (octanoyl-CoA), EC 1.3.3.6, 1.3.8.7, 1.3.8.8, 1.3.99.-, 1.3.99.3
   FAD + Octanoyl-CoA (n-C8:0CoA) <=> FADH2 + Trans-Oct-2-enoyl-CoA + 2 H+  (default)

254. 3-hydroxyacyl-CoA dehydratase (3-hydroxyoctanoyl-CoA), EC 4.2.1.17, 4.2.1.74
   (S)-3-Hydroxyoctanoyl-CoA <=> H2O + Trans-Oct-2-enoyl-CoA  (default)
   Genes: I6I72_RS08000 [I6I72_08000] or I6I72_RS02450 [I6I72_02450]

255. Acetylornithine deacetylase, EC 3.5.1.14, 3.5.1.16
   N2-Acetyl-L-ornithine + H2O => Acetate + Ornithine  (default)
   Genes: I6I72_RS10770 [I6I72_10770] or I6I72_RS03145 [I6I72_03145] or I6I72_RS04085 [I6I72_04085]

256. Adenylate kinase, EC 2.7.4.3
   AMP + ATP <=> 2 ADP  (default)
   Genes: I6I72_RS04695 [I6I72_04695]

257. Adenylate cyclase, EC 4.6.1.1
   ATP => CAMP + Diphosphate  (default)
   Genes: I6I72_RS07040 [I6I72_07040] or I6I72_RS08330 [I6I72_08330] or I6I72_RS05755 [I6I72_05755]

258. 3',5'-cyclic-nucleotide phosphodiesterase, EC 3.1.4.17, 3.1.4.53
   CAMP + H2O => AMP + H+  (default)

259. N-acetylglucosamine-6-phosphate deacetylase, EC 3.5.1.25
   N-Acetyl-D-glucosamine 6-phosphate + H2O => Acetate + D-Glucosamine 6-phosphate  (default)
   Genes: I6I72_RS05675 [I6I72_05675]

260. Phosphoglucosamine mutase, EC 5.4.2.10
   D-Glucosamine 1-phosphate <=> D-Glucosamine 6-phosphate  (default)
   Genes: glmM [I6I72_04590]

261. Aldehyde dehydrogenase (phenylacetaldehyde, NAD), EC 1.2.1.39, 1.2.1.5
   H2O + NAD+ + Phenylacetaldehyde <=> 2 H+ + NADH + Phenylacetic acid  (default)
   Genes: exaC [I6I72_08920]

262. Phenylacetate-CoA ligase, EC 6.2.1.30
   ATP + CoA + Phenylacetic acid => AMP + Phenylacetyl-CoA + Diphosphate  (default)
   Genes: I6I72_RS08040 [I6I72_08040]

263. Alanyl aminopeptidase (cys-gly), EC 3.4.11.1, 3.4.11.2, 3.4.11.23, 3.4.13.-, 3.4.13.18
   Cys Gly + H2O => L-Cysteine + Glycine  (default)
   Genes: pepN [I6I72_10350] or I6I72_RS11485 [I6I72_11485] or I6I72_RS13265 [I6I72_13265] or (map [I6I72_04690] and I6I72_RS05620 [I6I72_05620])

264. Ap4A hydrolase, EC 3.6.1.41
   P1,P4-Bis(5'-adenosyl) tetraphosphate + H2O => 2 ADP + 2 H+  (default)
   Genes: I6I72_RS13010 [I6I72_13010]

265. L-allo-threonine dehydrogenase, EC 1.1.1.381
   L-Allo-threonine + NADP+ <=> L-2-Amino-3-oxobutanoate + H+ + NADPH  (default)
   Genes: I6I72_RS06650 [I6I72_06650]

266. Choline dehydrogenase, EC 1.1.1.1
   Choline + NAD+ => Betaine aldehyde + H+ + NADH  (default)
   Genes: betA [I6I72_06635]

267. Betaine-aldehyde dehydrogenase, EC 1.2.1.8
   Betaine aldehyde + H2O + NAD+ => Glycine betaine + 2 H+ + NADH  (default)
   Genes: I6I72_RS06645 [I6I72_06645]

268. Betaine-aldehyde dehydrogenase, EC 1.2.1.8
   Betaine aldehyde + H2O + NADP+ => Glycine betaine + 2 H+ + NADPH  (default)
   Genes: I6I72_RS06645 [I6I72_06645]

269. Cyanide sulfurtransferase, EC 2.8.1.1
   Hydrogen cyanide + Thiosulfate => 2 H+ + Sulfite + Thiocyanate  (default)
   Genes: I6I72_RS08975 [I6I72_08975] or I6I72_RS09215 [I6I72_09215] or I6I72_RS04025 [I6I72_04025]

270. Dihydroxy-acid dehydratase (2,3-dihydroxy-3-methylbutanoate), EC 4.2.1.9
   (R)-2,3-Dihydroxy-3-methylbutanoate => 3-Methyl-2-oxobutanoate + H2O  (default)
   Genes: ilvD [I6I72_01175]

271. Dihydroxy-acid dehydratase (2,3-dihydroxy-3-methylpentanoate), EC 4.2.1.9
   (R)-2,3-Dihydroxy-3-methylpentanoate => (S)-3-Methyl-2-oxopentanoate + H2O  (default)
   Genes: ilvD [I6I72_01175]

272. Dihydroxyacetone kinase, EC 2.7.1.29
   ATP + Dihydroxyacetone => ADP + Dihydroxyacetone phosphate + H+  (default)
   Genes: I6I72_RS11130 [I6I72_11130]

273. 3 4 dihydroxyphenylacetate 2 3 dioxygenase, EC 1.13.11.15
   3-4-Dihydroxyphenylacetate + O2 => 2-Hydroxy-5-carboxymethylmuconate-Semialdehyde + H+  (default)

274. 4 carboxy 2 hydroxymuconate 6 semialdehyde dehydrogenase, EC 1.1.1.312, 1.2.1.60
   2-Hydroxy-5-carboxymethylmuconate-Semialdehyde + H2O + NAD+ => 5-Carboxymethyl-2-hydroxymuconate + 2 H+ + NADH  (default)
   Genes: hpaE [I6I72_07450]

275. 5 carboxymethyl 2 hydroxymuconate delta isomerase, EC 5.3.3.10
   5-Carboxymethyl-2-hydroxymuconate => 5-Carboxy-2-oxohept-3-enedioate  (default)

276. Dihydroneopterin triphosphate pyrophosphatase, EC 3.6.1.67
   2-Amino-4-hydroxy-6-(erythro-1,2,3-trihydroxypropyl)dihydropteridine triphosphate + H2O => Dihydroneopterin monophosphate + H+ + Diphosphate  (default)
   Genes: I6I72_RS08785 [I6I72_08785] or I6I72_RS11320 [I6I72_11320] or I6I72_RS00300 [I6I72_00300] or I6I72_RS01720 [I6I72_01720]

277. Dihydroneopterin monophosphate dephosphorylase, EC 3.6.1.-
   Dihydroneopterin monophosphate + H2O => Dihydroneopterin + Phosphate  (default)
   Genes: I6I72_RS00300 [I6I72_00300] or I6I72_RS08485 [I6I72_08485]

278. Dihydroneopterin aldolase reversible, EC 4.1.2.25
   Dihydroneopterin <=> 6-hydroxymethyl dihydropterin + Glycolaldehyde  (default)
   Genes: folB [I6I72_09260]

279. 6-hydroxymethyl-dihydropterin pyrophosphokinase, EC 2.7.6.3
   6-hydroxymethyl dihydropterin + ATP => 6-hydroxymethyl-dihydropterin pyrophosphate + AMP + H+  (default)
   Genes: folK [I6I72_09265]

280. Dihydropteroate synthase, EC 2.5.1.15
   4-Aminobenzoate + 6-hydroxymethyl-dihydropterin pyrophosphate => Dihydropteroate + Diphosphate  (default)
   Genes: folP [I6I72_09255] or folP [I6I72_01855]

281. Glycolaldehyde dehydrogenase, EC 1.2.1.21
   Glycolaldehyde + H2O + NAD+ => Glycolate + 2 H+ + NADH  (default)
   Genes: exaC [I6I72_08920]

282. Glycolate oxidase, EC 1.1.3.15
   Glycolate + O2 => Glyoxylate + Hydrogen peroxide  (default)
   Genes: I6I72_RS01730 [I6I72_01730]

283. Glyoxalate carboligase, EC 4.1.1.47
   2 Glyoxylate + H+ => 2-Hydroxy-3-oxopropanoate + CO2  (default)
   Genes: I6I72_RS03535 [I6I72_03535]

284. Hydroxypyruvate isomerase, EC 5.3.1.22
   Hydroxypyruvate <=> 2-Hydroxy-3-oxopropanoate  (default)

285. Glycolate dehydrogenase (NAD), EC 1.1.1.26, 1.1.1.29, 1.1.1.79
   Glyoxylate + H+ + NADH => Glycolate + NAD+  (default)
   Genes: I6I72_RS10645 [I6I72_10645] or I6I72_RS05240 [I6I72_05240]

286. Glycolate dehydrogenase (NADP), EC 1.1.1.79
   Glyoxylate + H+ + NADPH => Glycolate + NADP+  (default)
   Genes: I6I72_RS10645 [I6I72_10645]

287. Deoxyribokinase, EC 2.7.1.15
   ATP + Deoxyribose => 2-Deoxy-D-ribose 5-phosphate + ADP + H+  (default)
   Genes: rbsK1 [I6I72_12830]

288. Deoxyribose-phosphate aldolase, EC 4.1.2.4
   2-Deoxy-D-ribose 5-phosphate => Acetaldehyde + Glyceraldehyde 3-phosphate  (default)
   Genes: deoC [I6I72_11145]

289. Alcohol dehydrogenase  reverse rxn  acetaldehyde   ethanol, EC 1.1.1.1, 1.1.1.71
   Acetaldehyde + H+ + NADH <=> Ethanol + NAD+  (default)
   Genes: I6I72_RS12725 [I6I72_12725] or I6I72_RS01225 [I6I72_01225] or I6I72_RS02295 [I6I72_02295]

290. Alcohol dehydrogenase (ethanol), EC 1.1.1.1, 1.1.1.71
   Ethanol + NAD+ <=> Acetaldehyde + H+ + NADH  (default)
   Genes: I6I72_RS02295 [I6I72_02295]

291. Alcohol dehydrogenase (ethanol, NADP), EC 1.1.1.1, 1.1.1.184, 1.1.1.2, 1.1.1.21, 1.1.1.71
   Ethanol + NADP+ <=> Acetaldehyde + H+ + NADPH  (default)
   Genes: I6I72_RS01225 [I6I72_01225]

292. Aldehyde dehydrogenase (acetaldehyde, NAD), EC 1.2.1.3, 1.2.1.5
   Acetaldehyde + H2O + NAD+ => Acetate + 2 H+ + NADH  (default)
   Genes: I6I72_RS07485 [I6I72_07485] or exaC [I6I72_08920]

293. Aldehyde dehydrogenase (acetaldehyde, NADP), EC 1.2.1.-, 1.2.1.4, 1.2.1.5
   Acetaldehyde + H2O + NADP+ => Acetate + 2 H+ + NADPH  (default)
   Genes: I6I72_RS07485 [I6I72_07485] or exaC [I6I72_08920]

294. 3-hydroxyacyl-CoA dehydratase (3-hydroxyisobutyryl-CoA) (mitochondria), EC 4.2.1.17
   2-Methylprop-2-enoyl-CoA + H2O => (S)-3-Hydroxyisobutyryl-CoA  (default)
   Genes: I6I72_RS07990 [I6I72_07990] or I6I72_RS08000 [I6I72_08000] or I6I72_RS09200 [I6I72_09200] or I6I72_RS02450 [I6I72_02450]

295. 2 Methylprop 2 enoyl CoA  2 Methylbut 2 enoyl CoA, EC 4.2.1.17
   Trans-2-Methylbut-2-enoyl-CoA + H2O => (S)-3-Hydroxy-2-methylbutyryl-CoA  (default)
   Genes: I6I72_RS07990 [I6I72_07990] or I6I72_RS08000 [I6I72_08000] or I6I72_RS09200 [I6I72_09200] or I6I72_RS02450 [I6I72_02450]

296. 3 hydroxyacyl CoA dehydrogenase  2 Methylacetoacetyl CoA, EC 1.1.1.178, 1.1.1.35
   (S)-3-Hydroxy-2-methylbutyryl-CoA + NAD+ <=> 2-Methyl-3-acetoacetyl-CoA + H+ + NADH  (default)
   Genes: fabG [I6I72_10525] or I6I72_RS02425 [I6I72_02425] or I6I72_RS13870 [I6I72_03820]

297. 2-Methylacetyl-CoA thiolase, EC 2.3.1.16, 2.3.1.9
   2-Methyl-3-acetoacetyl-CoA + CoA => Acetyl-CoA + Propanoyl-CoA  (default)
   Genes: I6I72_RS09545 [I6I72_09545] or I6I72_RS02460 [I6I72_02460]

298. Ferrochelatase, EC 4.99.1.1
   Fe2+ + Protoporphyrin => 2 H+ + Protoheme C34H30FeN4O4  (default)
   Genes: I6I72_RS00555 [I6I72_00555]

299. Heme O synthase, EC 2.5.1.-
   Farnesyl diphosphate + H2O + Protoheme C34H30FeN4O4 => Heme O C49H56FeN4O5 + Diphosphate  (default)
   Genes: I6I72_RS00680 [I6I72_00680]

300. Formyl coa hydrolase, EC 3.1.2.10
   Formyl-CoA(4-) + H2O => CoA + Formate + H+  (default)
   Genes: I6I72_RS13045 [I6I72_13045]

301. 5 formethyltetrahydrofolate cyclo ligase, EC 6.3.3.2
   5-Formyltetrahydrofolate + ATP => ADP + 5,10-Methenyltetrahydrofolate + Phosphate  (default)
   Genes: I6I72_RS02640 [I6I72_02640]

302. Galactokinase, EC 2.7.1.6
   ATP + D-Galactose <=> ADP + Alpha-D-Galactose 1-phosphate + H+  (default)
   Genes: galK [I6I72_03865]

303. Galactose 1 phosphate uridylyltransferase, EC 2.7.7.10, 2.7.7.64
   Alpha-D-Galactose 1-phosphate + H+ + UTP <=> Diphosphate + UDPgalactose  (default)
   Genes: I6I72_RS12275 [I6I72_12275] or galT [I6I72_03870]

304. UDPglucose 4-epimerase, EC 5.1.3.2
   UDPglucose <=> UDPgalactose  (default)
   Genes: galE [I6I72_12640]

305. UDPglucose--hexose-1-phosphate uridylyltransferase, EC 2.7.7.12
   Alpha-D-Galactose 1-phosphate + UDPglucose <=> D-Glucose 1-phosphate + UDPgalactose  (default)
   Genes: galT [I6I72_03870]

306. UTP-glucose-1-phosphate uridylyltransferase (irreversible), EC 2.7.7.64, 2.7.7.9
   D-Glucose 1-phosphate + H+ + UTP => Diphosphate + UDPglucose  (default)
   Genes: I6I72_RS02635 [I6I72_02635]

307. Glucose-1-phosphate adenylyltransferase, EC 2.7.7.27
   ATP + D-Glucose 1-phosphate + H+ => ADPglucose + Diphosphate  (default)
   Genes: glgC [I6I72_01820]

308. ADPglucose diphosphatase, EC 3.6.1.13, 3.6.1.21, 3.6.1.9
   ADPglucose + H2O => AMP + D-Glucose 1-phosphate + 2 H+  (default)

309. Phosphoglucomutase, EC 5.4.2.2, 5.4.2.5, 5.4.2.8
   D-Glucose 1-phosphate <=> D-Glucose 6-phosphate  (default)
   Genes: pgm [I6I72_09775] or I6I72_RS00485 [I6I72_00485]

310. Glucose-6-phosphate phosphatase, EC 3.1.3.58, 3.1.3.9
   D-Glucose 6-phosphate + H2O => D-Glucose + Phosphate  (default)
   Genes: ppgK [I6I72_12880]

311. Hexokinase (D-glucose:ATP), EC 2.7.1.1, 2.7.1.2
   ATP + D-Glucose => ADP + D-Glucose 6-phosphate + H+  (default)
   Genes: I6I72_RS11560 [I6I72_11560] or ppgK [I6I72_12880]

312. Hydroxyacylglutathione hydrolase, EC 3.1.2.6
   H2O + (R)-S-Lactoylglutathione => Reduced glutathione + H+ + D-Lactate  (default)
   Genes: I6I72_RS06025 [I6I72_06025]

313. Gluconokinase, EC 2.7.1.12
   ATP + D-Gluconate <=> 6-Phospho-D-gluconate + ADP + H+  (default)

314. Phosphogluconate dehydrogenase, EC 1.1.1.351, 1.1.1.44
   6-Phospho-D-gluconate + NADP+ => CO2 + NADPH + D-Ribulose 5-phosphate  (default)
   Genes: gndA [I6I72_00305]